Organism: Pyrobaculum arsenaticum (strain DSM 13514 / JCM 11321 / PZ6)

Member: Thiamine thiazole synthase, gene thi4 (Pars_1498), UniProt A4WKY7, EC 2.4.2.59
  hydrogen sulfide + glycine + NAD(+) = ADP-5-ethyl-4-methylthiazole-2-carboxylate + nicotinamide + 3 H2O + H(+) [RHEA:55704]
  Cofactors: Fe(2+)
  Function: Involved in the biosynthesis of the thiazole moiety of thiamine. Catalyzes the conversion of NAD and glycine to adenosine diphosphate 5-(2-hydroxyethyl)-4-methylthiazole-2-carboxylate (ADT), an adenylated thiazole intermediate, using free sulfide as a source of sulfur.
  Evidence for the pathway: by sequence model

Pathway: thiamine diphosphate biosynthesis (cofactor biosynthesis) in Pyrobaculum arsenaticum (strain DSM 13514 / JCM 11321 / PZ6).
